Organism: Saccharomyces cerevisiae S288C
EC: 3.1.3.-
Location: Cytoplasm. Nucleus
General function: Involved in catalytic activity
Specific function: Involved, either directly or indirectly, in the bidirectional transport of sterols between the endoplasmic reticulum and the plasma membrane

Pathways:
Glycolysis / Gluconeogenesis (ec00010); Methane metabolism (ec00680)

Metabolites:
3-Phosphoglyceric acid; 2,3-bisphospho-D-glyceric acid; 2-phospho-D-glyceric acid; 3-phospho-D-glyceric acid; 2-phospho-d-glycerate

Gene Ontology:
Function: catalytic activity
Process: metabolic process

References:
PMID 9169867, PMID 8789263, PMID 14562095, PMID 14562106, PMID 18407956, PMID 19060182

Protein: Putative phosphoglycerate mutase DET1 (DET1, YDR051C, UniProt Q99288); also called Decreased ergosterol transport protein 1, Phosphoglyceromutase DET1